DNAJC1 (Homo sapiens): relations recorded in Comparative Toxicogenomics Database
This database curates links between chemicals and genes. Its gene-to-gene pairs are inferred by rule, often only because both genes are linked to the same chemical, so the cited papers may not show a direct effect.

DNAJC1 has its expression controlled by NOG [PMID 27188386].
DNAJC1 is affected by FR900359 [PMID 37730182]; Lactic Acid [PMID 30851411]; N(alpha)-methyl-L-tryptophan [PMID 31054353]; all-trans-retinoic acid [PMID 23724009, 33167477]; aristolochic acid A [PMID 33212167]; atrazine [PMID 18585445]; benzo[a]pyrene [PMID 19770486, 20064835, 21715664]; bisphenol A [PMID 21786754, 30903817, 31601247]; butanal [PMID 26079696]; chenodeoxycholic acid [PMID 32152650]; cisplatin [PMID 27594783]; copper(II) sulfate [PMID 19549813]; coumarin [PMID 35688186]; coumestrol [PMID 19167446]; cyclosporin A [PMID 20106945, 25562108, 27344345, 27989131, 32152650]; deoxycholic acid [PMID 32152650]; deoxynivalenol [PMID 24247028]; dicrotophos [PMID 28302478]; diethylstilbestrol [PMID 36621641]; dorsomorphin [PMID 27188386]; geraniol [PMID 27683099]; glycochenodeoxycholic acid [PMID 32152650]; glycocholic acid [PMID 32152650]; glycodeoxycholic acid [PMID 32152650]; methyl methanesulfonate [PMID 23649840].
DNAJC1 is affected by nefazodone [PMID 32152650]; nickel sulfate [PMID 22714537]; paracetamol [PMID 29067470, 33387578]; phenylmercury acetate [PMID 26272509, 27188386]; quercetin [PMID 35688186]; ribonucleotide; sodium arsenite [PMID 34032870]; thapsigargin [PMID 24247028]; trichostatin A [PMID 24935251, 26272509, 27188386]; urethane [PMID 28818685]; valproic acid [PMID 17963808, 19101580, 23179753, 24383497, 24935251, 25979313 and 4 more].